A KEGG ortholog group

Reactions catalysed:
- trans,trans-Farnesyl diphosphate + n Isopentenyl diphosphate <=> ditrans,polycis-Polyprenyl diphosphate + n Diphosphate (R05556)

Pathways:
- Terpenoid backbone biosynthesis (map00900)
- Biosynthesis of secondary metabolites (map01110)

Diseases:
- Congenital disorders of glycosylation type I (H00118)
- Retinitis pigmentosa (H00527)

Functional classification:
- KEGG Orthology (KO) > Brite Hierarchies > Protein families: metabolism > Prenyltransferases
- Enzymes > 2. Transferases > 2.5  Transferring alkyl or aryl groups, other than methyl groups > 2.5.1  Transferring alkyl or aryl groups, other than methyl groups (only sub-subclass identified to date) > 2.5.1.87  this ortholog [(2E,6E)-farnesyl diphosphate specific]
- Prenyltransferases > Terpene biosynthesis > Prenyl diphosphate synthase

The ortholog described above: ditrans,polycis-polyprenyl diphosphate synthase
KEGG ortholog K11778
Symbol: DHDDS, RER2, SRT1
EC: 2.5.1.87

Genes in model organisms:
- Homo sapiens (human): DHDDS
- Mus musculus (house mouse): Dhdds
- Drosophila melanogaster (fruit fly): Dhdds
- Caenorhabditis elegans (nematode): T01G1.4
- Saccharomyces cerevisiae (budding yeast): RER2, SRT1
- Arabidopsis thaliana (thale cress): LEW1, cPT1, AT2G23400, CPT, cPT4, cPT5, cPT6, AT5G58784, cPT8, cPT9
- Rattus norvegicus (rat): Dhdds
- Danio rerio (zebrafish): dhdds
- Schizosaccharomyces pombe (fission yeast): rer2
- Oryza sativa japonica (Japanese rice): 4324755, 4328624, 4331944, 4340251, 4343863

Cross-references:
- COG: COG0020
- GO: 0045547

References:
- Jones J et al. Polyprenyl lipid synthesis in mammalian cells expressing human cis-prenyl transferase. Biochem Biophys Res Commun 331:379-83 (2005) doi:10.1016/j.bbrc.2005.03.181
- Sato M et al. The yeast RER2 gene, identified by endoplasmic reticulum protein localization mutations, encodes cis-prenyltransferase, a key enzyme in dolichol synthesis. Mol Cell Biol 19:471-83 (1999) PMID:9858571
- Oh SK et al. Molecular cloning, expression, and functional analysis of a cis-prenyltransferase from Arabidopsis thaliana. Implications in rubber biosynthesis. J Biol Chem 275:18482-8 (2000) doi:10.1074/jbc.M002000200
- Cunillera N et al. Characterization of dehydrodolichyl diphosphate synthase of Arabidopsis thaliana, a key enzyme in dolichol biosynthesis. FEBS Lett 477:170-4 (2000) doi:10.1016/S0014-5793(00)01798-1
- Zhang H et al. Dolichol biosynthesis and its effects on the unfolded protein response and abiotic stress resistance in Arabidopsis. Plant Cell 20:1879-98 (2008) doi:10.1105/tpc.108.061150
